H3-3B (H3 histone, family 3B (H3.3B))
Signalling relations curated in SPIKE. Organism: Homo sapiens.

Member of: H3 (family)
Interacts with: EHMT2 (IP) [PMID 16189514]